Curated chemical-gene interactions, Comparative Toxicogenomics Database
Organism: Homo sapiens

Interactions in context:
- the compound inhibits the reaction [S-Nitrosoglutathione results in increased expression of and results in increased stability of CFTR protein] (PMID 14766015)
- the compound inhibits the reaction [S-Nitrosoglutathione results in increased expression of CFTR mRNA] (PMID 14766015)

Effects on cell and tissue processes:
- the compound results in increased apoptotic process, in U937 Cells (PMID 12030366)
- the compound results in decreased cell cycle, in Breast, Cell Line, Tumor (PMID 6106266)

Compound: acivicin (MeSH C006303)
